Putative crosstalk among Ca2+, ROS and apoptosis in cassava storage roots during PPD
Cassava postharvest physiological deterioration: a complex phenomenon involving calcium signaling, reactive oxygen species and programmed cell death. Astride S. M. Djabou, et al. Acta Physiol Plant. 2017;39(4):91. PMC5336541, Fig. 3

Putative crosstalk among Ca2+, ROS and apoptosis in cassava storage roots during PPD. The network was generated with Pathway Studio software default. Regulation is marked as an arrow with R, MolSynthesis as an arrow with Ms, Chemical Reaction as an arrow with C, MolTransport as an arrow with Mt, Direct Regulation as an arrow with D, Expression as an arrow with E and Binding as an arrow without any marks

Automatic matches of the figure's words to Homo sapiens gene names (unchecked): CBL, POR, PORCN, CAMK2B, CAMK2G, CAMK1, CAMK2D, SOS1, CAMK4, CAMK1G, YWHAQ, CAMK2A, CAMK1D
